Pyrimidine utilization (SEED subsystem)

A scenario is the conversion of a defined substrate into a defined product. Each reaction list is pooled over the scenarios named above it and their alternative paths, so a single conversion may use only some of its reactions.

Scenarios: Thymine to Aminoisobutanoate; Uracil to beta Alanine
  NADP + Hydrouracil <=> NADPH + H+ + Uracil (EC 1.3.1.2)
  NADP + Dihydrothymine <=> NADPH + H+ + Thymine (EC 1.3.1.2)
  H2O + Hydrouracil <=> H+ + 3-Ureidopropanoate (EC 3.5.2.2)
  H2O + 2 H+ + 3-Ureidopropanoate => CO2 + NH3 + beta-Alanine (EC 3.5.1.6)
  H2O + Dihydrothymine <=> H+ + 3-Ureidoisobutyrate (EC 3.5.2.2)
  H2O + 2 H+ + 3-Ureidoisobutyrate => CO2 + NH3 + 3-Aminoisobutanoate (EC 3.5.1.6)